RNF207 (Homo sapiens): relations recorded in Comparative Toxicogenomics Database

RNF207 is affected by 2,2',4,4',5,5'-hexachlorobiphenyl [PMID 23146750]; 2,2',4,4'-Tetrabromodiphenyl ether [PMID 23146750, 27291303]; 3,3',4,4',5-pentachlorobiphenyl [PMID 23146750]; Copper [PMID 24690739]; N(alpha)-methyl-L-tryptophan [PMID 31054353]; all-trans-retinoic acid [PMID 21934132]; aristolochic acid A [PMID 33212167]; atrazine [PMID 22378314]; benzo[a]pyrene [PMID 27901495]; bisphenol A [PMID 23146750, 25181051, 32156529]; butanal [PMID 26079696]; cisplatin [PMID 27392435]; cyclosporin A [PMID 25562108]; diazinon [PMID 22964155]; dicrotophos [PMID 28302478]; disulfiram [PMID 24690739]; doxorubicin [PMID 29803840, 30031762]; fulvestrant [PMID 31601247]; gold molecular entity [PMID 34973136]; iron dichloride [PMID 35984750]; pentanal [PMID 26079696]; perfluorooctanoic acid [PMID 23146750]; sunitinib [PMID 31533062]; triclosan [PMID 30510588]; tunicamycin [PMID 22378314].
RNF207 is affected by urethane [PMID 28818685]; valproic acid [PMID 29154799].